Relations of Homo sapiens FER1L6-AS1 in Comparative Toxicogenomics Database, through Pathway Commons

FER1L6-AS1 is affected by benzo[a]pyrene [PMID 30157460].